1,4-dioxane
organism not stated, Comparative Toxicogenomics Database, MeSH C025223

1,4-dioxane affects the activity of protein:
- ADA (PMID 11583161)
